MNXR132018: reaction in the MetaNetX namespace

Reaction: pool = XIAP
Not balanced or not checked.
Compounds:
- pool (MNXM162314; sabiorkM:26534)
- XIAP (MNXM162870; sabiorkM:28792)

The same reaction in each source database:
- SABIO-RK 13403: pool = XIAP
